Ras GTPase Activating Protein CoIra1 Is Involved in Infection-Related Morphogenesis by Regulating cAMP and MAPK Signaling Pathways through CoRas2 in Colletotrichum orbiculare
Ras GTPase Activating Protein CoIra1 Is Involved in Infection-Related Morphogenesis by Regulating cAMP and MAPK Signaling Pathways through CoRas2 in Colletotrichum orbiculare . Ken Harata, et al. PLoS One. 2014;9(10):e109045. PMC4183519, F15

The cAMP-PKA signaling pathway is involved in conidial germination, appressorium penetration and invasive hyphae formation. The MAPK CoMekk1–Cmk1 signaling pathway is involved in conidial germination and appressorium formation. The CoRas2 localization pattern in the coira1 mutant was similar to that in DARS2. Moreover, BiFC assays supported that CoIra1 interacted with CoRas2 in the plasma membrane. Therefore, CoIra1 negatively regulates CoRas2. The coira1 mutant and DARS2 significantly induced abnormal appressorium formation and the frequency of abnormal appressorium formation in iDNRS2 was lower compared with that in the coira1 mutant. Moreover, intracellular cAMP levels in the coira1 mutant and DARS2 was high compared with those in the wild type. Therefore, CoIra1 regulates cAMP-PKA signaling pathway through CoRas2. The conidia of the coras2 mutant failed to germinate, whereas DRS2/DAMK1 restored the phenotype of the coras2 mutant. Therefore, CoRas2 is an upstream regulator of the MAPK CoMekk1–Cmk1 signaling pathway. Interestingly, the phosphorylation of MAPK Cmk1 in the coras2 mutant was higher compared with that in the wild-type, although CoRas2 is an upstream regulator of CoMekk1–Cmk1. Therefore, that CoIra1 may be a key factor for regulating the crosstalk between the cAMP–PKA and CoMekk1–Cmk1 MAPK signaling pathway through CoRas2. Intracellular cAMP levels in DARS1 were higher compared with those in the wild-type in vegetative hyphae. However, DARS1 showed lower sensitivity to exogenous cAMP in appressorium development compared with DARS2. Moreover, the intensity of pathogenesis in DARS1 was similar to that in the wild-type. Therefore, CoRas1 could be involved in the cAMP–PKA signaling pathway in vegetative hyphae but not during infection related morphogenesis.
